allantoin degradation to ureidoglycolate II (ammonia producing)

Organisms with evidence: Glycine max, Chlamydomonas reinhardtii, Arabidopsis thaliana, Phaseolus vulgaris
Source: PlantCyc 17.0

Identifier: PWY-5698
Pathway class: Allantoin Degradation
Part of: allantoin degradation to glyoxylate III; allantoin degradation to glyoxylate II
Expected taxonomic range: Bacteria; Eukaryota
References: PMID 15020640, 7503567

Summary:
Many organisms that degrade (S)-(+)-allantoin do so with the concomitant production of ammonia. There are two steps in which ammonia can form during allantoin degradation, and the first of them is the conversion of allantoate to (S)-ureidoglycolate by the enzyme allantoate amidohydrolase, which occurs via the intermediate a (-)-ureidoglycine. Other organisms can perform this conversion in a single step with production of urea (see allantoin degradation to ureidoglycolate I (urea producing)).

Reaction steps:
1. (S)-(+)-allantoin [out] + H+ [out] => (S)-(+)-allantoin [in] + H+ [in] (TRANS-RXN0-444)
   no enzyme is linked to this step in the database
2. (S)-(+)-allantoin + H2O => H+ + allantoate (EC 3.5.2.5; ALLANTOINASE-RXN)
   enzyme: allantoinase [Robinia pseudoacacia], encoded by RpALN. Note: A cDNA encoding the enzyme allantoinase (allantion amidohydrolase) was isolated screening a cDNA library of black locust (Robinia pseudacacia) seedlings. The function of the enzyme was confirmed via genetic complementation of a yeast mutant deficient in allantoin hydrolysis. The gene was highly expressed in the cambial region of the tree as well as in spring and fall, which has been discussed as indication for the involvement of this enzyme in nitrogen mobilization (Yang et al. 2004 - 14976234).
   enzyme: allantoinase [Glycine max], gene not recorded; located in endoplasmic reticulum; evidence: PMID 8290630. Note: This enzyme is heat stable.
   enzyme: allantoinase [Arabidopsis thaliana], encoded by AT4G04955
3. 2 H+ + allantoate + H2O => (S)-ureidoglycine + ammonium + CO2 (EC 3.5.3.9; ALLANTOATE-DEIMINASE-RXN)
   enzyme: allantoate amidohydrolase [Arabidopsis thaliana], encoded by AT4G20070; evidence: PMID 16496096, 19935661, 18065556. Note: The cDNA encoding allantoate amidohydrolase was isolated from Arabidopsis thaliana. The enzyme was initially reported to catalyzes the conversion of allantoate to yield (S)-ureidoglycolate via a (-)-ureidoglycine, but a later study showed that the enzyme catalyzes only the first part - conversion of allantoate to a (-)-ureidoglycine The function of the gene was confirmed by complementation of Saccharomyces cerevisiae YIR029W mutants, blocked in allantoate degradation. Mutants with T-DNA insertions in AT4G20070, the gene encoding the enzyme, showed normal growth on standard medium, but growth was completely blocked when the sole N source was allantoin. The enzyme was expressed in all tissues indicating a vital role in metabolism. It was proposed that the enzyme is involved in the purine salvage pathway through ureide biosynthesis and degradation. The gene was subsequently cloned, expressed in planta in the form of several StrepII-tagged variants, and highly purified from leaf extracts. The enzyme requires Mn2+ and exists as a homodimer.
   enzyme: allantoate amidohydrolase [Phaseolus vulgaris], gene not recorded; activated by phenylhydrazine (allosteric); inhibited by EDTA; evidence: PMID 17594111. Note: An allantoate degrading enzyme has been partially purified from developing fruits of Phaseolus vulgaris, and is the first such enzyme to be purified from a plant. The enzyme, which was purified 22-fold, produced ammonia and not urea, suggesting that it is an allantoate amidohydrolase. Surprisingly, ammonia was found in low amounts, about 10% of the amount of (S)-ureidoglycolate produced. The reason for this in not known. Enzymatic activity depended on phenylhydrazine,which acted as an activator at low concentrations. EDTA inhibited activity completely, and this inhibition was reversed by manganese, suggesting Mn2+ is a cofactor.
   enzyme: allantoate amidohydrolase [Glycine max], gene not recorded; evidence: PMID 10944160, 15020640. Note: As part of the allantoin degradation pathway, allantoate can be converted to S-(-)-ureidoglycolate in two routes. In one route (EC 3.5.3.4) the nitrogen is liberated as urea and in the other (EC 3.5.3.9) it is liberated as ammonia (the later route is performed in two steps, via the intermediate a (-)-ureidoglycine). There has been an ongoing debate which of these routes are used by plants, and specifically by Glycine max. Early reports found that different cultivars were utilizing different routes [PMID 16664492, 16664133, 16665292, 16666035, 10944160]. However, a later study concluded that the previous investigations may have been misled by side effects of the enzyme inhibitor used, and that both cultivars were utilizing the same degradation pathway. In both cases the route from allantoate to S-(-)-ureidoglycolate involved the production of ammonia, while urea was produced later in the pathway, by the EC 4.3.2.3.
4. (S)-ureidoglycine + H2O => (S)-ureidoglycolate + ammonium (EC 3.5.3.26; URUR-RXN)
   enzyme: ureidoglycine aminohydrolase [Arabidopsis thaliana], encoded by UGlyAH (AT4G17050); located in endoplasmic reticulum; evidence: PMID 19935661. Note: The UGlyAH gene, encoding ureidoglycine aminohydrolase, has been discovered based on its functional association with the AT4G20070 gene and possession of a predicted ER targeting sequence. The gene was cloned, expressed and purified. The purified protein showed no activity with allantoate as substrate, but when combined with allantoate amidohydrolase, the ammonium release was accelerated, and stoichiometric amounts of (S)-ureidoglycolate were generated. When ureidoglycolate amidohydrolase was also added to the mixture, allantoate was completely hydrolyzed to glyoxylate and ammonia without a urea intermediate, confirming that UGlyAH encodes an enzyme that converts a (-)-ureidoglycine to (S)-ureidoglycolate.

Genes (4): RpALN, AT4G04955, AT4G20070, UGlyAH
